MNXR131778: cystinyl aminopeptidase

Reaction: L-Cysteine-p-nitroanilide + H2O = 4-nitroaniline + L-cysteine
Not balanced or not checked.
EC numbers: 3.4.11.3 (cystinyl aminopeptidase)

The same reaction in each source database:
- SABIO-RK 13136: H2O + L-Cysteine-p-nitroanilide = L-Cysteine + 4-Nitroaniline
